Complex: Pik3cd-Pik3r1 complex
Organism: Mus musculus
Source: CORUM 5.0

Subunits:
1. Pik3cd
2. Pik3r1